Type: protein
Organism: Homo sapiens

Targets:
[this protein] up-regulates the activity of NHS by binding. PMID 20332100
[this protein] is a component of WAVE complex (complex). PMID 15070726
[this protein] is a component of WRC complex (complex). PMID 21107423

Regulator: NCKAP1
Identifier: Q9Y2A7
Protein name: Nck-associated protein 1